Pathway figure: Methylotrophic metabolism in M
Paper: Formaldehyde-Detoxifying Role of the Tetrahydromethanopterin-Linked Pathway in Methylobacterium extorquens AM1. Christopher J. Marx, et al. J Bacteriol. 2003 Dec;185(24):7160-7168. PMC296243, F1

Caption: Methylotrophic metabolism in M. extorquens AM1. The result of expressing the glutathione (GSH) pathway from P. denitrificans is indicated with the dashed arrows. Those reactions that can occur spontaneously or that are catalyzed by two enzymes are indicated. Arrows pointing in both directions indicate reversible enzymatic reactions. The thin arrows leading from methylene-H4F and formyl-H4F to biomass represent biosynthetic reactions directly involving these two C1-H4F derivatives. Arrows to the right of H4MPT indicate biosynthesis reactions for this cofactor; only the two indicated gene products have been implicated in this process. MDH, methanol dehydrogenase; MaDH, methylamine dehydrogenase; MtdA, NADP-dependent methylene-H4F/methylene-H4MPT dehydrogenase; Fch, methenyl-H4F cyclohydrolase; FtfL, formate-H4F ligase; FDHs, formate dehydrogenases; DmrA, putative dihydromethanopterin reductase; Orf4, putative β-RFAP synthase; Fae, formaldehyde-activating enzyme; MtdB, NAD(P)-dependent methylene-H4MPT dehydrogenase; Mch, methenyl-H4MPT cyclohydrolase; Fhc, formyltransferase/hydrolase complex.
